A biochemical reaction

[Equation]
4-Hydroxyphenylacetonitrile + Oxygen + [Reduced NADPH---hemoprotein reductase] <=> (S)-4-Hydroxymandelonitrile + [Oxidized NADPH---hemoprotein reductase] + H2O

[Compounds]
  H2O (C00001, H2O)
  Oxygen (C00007, O2)
  [Reduced NADPH---hemoprotein reductase] (C03024)
  [Oxidized NADPH---hemoprotein reductase] (C03161)
  (S)-4-Hydroxymandelonitrile (C03742, C8H7NO2)
  4-Hydroxyphenylacetonitrile (C03766, C8H7NO)

[Substrate-product pairs]
  (S)-4-Hydroxymandelonitrile / 4-Hydroxyphenylacetonitrile (RC02540)

This reaction is 4-hydroxyphenylacetonitrile,[reduced NADPH-hemoprotein reductase]:oxygen oxidoreductase.
KEGG reaction R02708

[Enzymes]
  4-hydroxyphenylacetaldehyde oxime monooxygenase (EC 1.14.14.37)

[Orthologs]
  4-hydroxyphenylacetaldehyde oxime monooxygenase (CYP71E1, K13029)

[Comment]
  the last step of three-step reaction (see R05728, R11442+R04306+R02708)
  following after R04306

[Cross-references]
  RHEA: 50735

[References]
  Bak S et al. Cloning of three A-type cytochromes P450, CYP71E1, CYP98, and CYP99 from Sorghum bicolor (L.) Moench by a PCR approach and identification by expression in Escherichia coli of CYP71E1 as a multifunctional cytochrome P450 in the biosynthesis of the cyanogenic glucoside dhurrin. Plant Mol Biol 36:393-405 (1998) PMID:9484480
